delta-cadinene biosynthetic gene cluster (FunBGCs FBGC00717)

Organism: Flammulina velutipes KACC42780

Genes, in cluster order
- fla4: terpene synthase Fla4

References: PMID 38606577